# Cronkhite-Canada syndrome
KEGG disease H01874
Category: Digestive system disease

Cronkhite-Canada syndrome (CCS) is a rare noninherited condition characterized by gastrointestinal hamartomatous polyposis, alopecia, onychodystrophy, hyperpigmentation, and diarrhea. CCS is reported worldwide, with 75% of cases in Japan. The average age of onset is 60 years and the male to female ratio is 3:2. At present, the pathogenesis of CCS is unknown, but the factors that include immune abnormalities, infection, and allergies, may be relevant. There are no evidence-based therapies. Numerous treatments have been attempted in CCS patients, with varying degrees of success. These treatments include glucocorticoids, nutritional support, antibiotics, and polypectomy.

[Classification]
Human diseases in ICD-11 classification > 20 Developmental anomalies > Multiple developmental anomalies or syndromes > LD27  Syndromes with skin or mucosal anomalies as a major feature

[Cross-references]
ICD-11: LD27.01
MeSH: D044483
OMIM: 175500

[References]
Sweetser S and Boardman LA. Cronkhite-Canada syndrome: an acquired condition of gastrointestinal polyposis and dermatologic abnormalities. Gastroenterol Hepatol (N Y) 8:201-3 (2012)
Wen XH et al. Cronkhite-Canada syndrome: report of six cases and review of literature. World J Gastroenterol 20:7518-22 (2014) doi:10.3748/wjg.v20.i23.7518
